Caption: Preparation of compounds 2–8 from OA 1: i. (1) Jones reagent, Me2CO, 0 °C, (2) NH3OHCl, Py, rt; ii. (1) Jones reagent, Me2CO, 0 °C, (2) AllylMgCl, dry THF, 0 °C; iii. OsO4 (cat.), NMO, rt, Me2CO/H2O6:1.
Paper: Synthesis, In Vitro and In Silico Analysis of New Oleanolic Acid and Lupeol Derivatives against Leukemia Cell Lines: Involvement of the NF-κB Pathway . Gianfranco Fontana, et al. Int J Mol Sci. 2022 Jun;23(12):6594. PMC9223357, S2
Pathway figure: Synthesis, In Vitro and In Silico Analysis of New Oleanolic Acid and Lupeol Derivatives against Leukemia Cell Lines: Involvement of the NFKB Pathway
